Regulon: Zur regulon
Species: Granulibacter bethesdensis CGDNIH1
Database: RegPrecise 3
Biological process: Zinc homeostasis
Effector: Zinc ion, (Zn2+)
Regulator family: FUR
Regulator locus tag: GbCGDNIH1_1212
Regulog: Zur - Rhodospirillales
Regulator type: Transcription factor
Regulation mode: repressor
Size: 6 genes in 4 operons
Method: comparative genomics reconstruction; positions are relative to the first gene's start codon

Regulated operons:
Operon znuC-znuB-znuA
  Site: TATATGTTATAACATAACACAAT at -172 (score 5.9)
  znuC (GbCGDNIH1_1210): Zinc ABC transporter, ATP-binding protein ZnuC
  znuB (GbCGDNIH1_1209): Zinc ABC transporter, inner membrane permease protein ZnuB
  znuA (GbCGDNIH1_1208): Zinc ABC transporter, periplasmic-binding protein ZnuA
Operon PF08856
  Site: TGTTTGTTATGTTATAACATAAC at -63 (score 6.1)
  PF08856 (GbCGDNIH1_0784): Hypothetical protein
Operon omr
  Site: AACATGTCATGTTATAACATAAC at -28 (score 6.1)
  omr (GbCGDNIH1_1357): Predicted zinc-regulated TonB-dependent outer membrane transporter
Operon yciC
  Site: TAAACGTTATGTTATAACATAAC at -57 (score 6.4)
  yciC (GbCGDNIH1_1545): Putative zinc chaperone, COG0523 family
